Organism: Vibrio vulnificus (strain CMCP6)

Sub-pathway: D-ribose 5-phosphate from beta-D-ribopyranose
Step 1 of 2: D-ribose pyranase, gene rbsD (VV2_0061), UniProt Q8D7T8, EC 5.4.99.62
  beta-D-ribopyranose = beta-D-ribofuranose [RHEA:25432]
  Location: Cytoplasm
  Evidence for the pathway: by sequence model

Pathway: D-ribose degradation (carbohydrate metabolism) in Vibrio vulnificus (strain CMCP6).
